Curated chemical-gene interactions, Comparative Toxicogenomics Database (part 3 of 7)
Organism: Mus musculus

- [the compound co-treated with Cholesterol, Dietary co-treated with Dietary Sucrose co-treated with Fructose co-treated with Glucose co-treated with 2,4-Dichlorophenoxyacetic Acid] results in increased expression of FFAR3 mRNA (PMID 37567420)
- [the compound co-treated with Cholesterol, Dietary co-treated with Dietary Sucrose co-treated with Fructose co-treated with Glucose] results in decreased expression of FFAR3 mRNA (PMID 37567420)
- [the compound co-treated with Cholesterol, Dietary co-treated with Dietary Sucrose co-treated with Fructose co-treated with Glucose] results in increased expression of FGG mRNA (PMID 37567420)
- [the compound co-treated with Cholesterol, Dietary co-treated with Dietary Sucrose co-treated with Fructose co-treated with Glucose co-treated with 2,4-Dichlorophenoxyacetic Acid] results in decreased expression of FHAD1 mRNA (PMID 37567420)
- [the compound co-treated with Cholesterol, Dietary co-treated with Dietary Sucrose co-treated with Fructose co-treated with Glucose co-treated with 2,4-Dichlorophenoxyacetic Acid] results in decreased expression of FLG mRNA (PMID 37567420)
- [the compound co-treated with Cholesterol, Dietary co-treated with Dietary Sucrose co-treated with Fructose co-treated with Glucose] results in decreased expression of FMO3 mRNA (PMID 37567420)
- [the compound co-treated with Cholesterol, Dietary co-treated with Dietary Sucrose co-treated with Fructose co-treated with Glucose co-treated with Herbicides] results in increased expression of FOXA3 mRNA (PMID 37567420)
- [the compound co-treated with Cholesterol, Dietary co-treated with Dietary Sucrose co-treated with Fructose co-treated with Glucose] results in increased expression of FOXF2 mRNA (PMID 37567420)
- [the compound co-treated with Cholesterol, Dietary co-treated with Dietary Sucrose co-treated with Fructose co-treated with Glucose] results in increased expression of FRMD3 mRNA (PMID 37567420)
- [the compound co-treated with Cholesterol, Dietary co-treated with Dietary Sucrose co-treated with Fructose co-treated with Glucose] results in decreased expression of FRMPD3 mRNA (PMID 37567420)
- [the compound co-treated with Cholesterol, Dietary co-treated with Dietary Sucrose co-treated with Fructose co-treated with Glucose co-treated with Glyphosate] results in decreased expression of FSBP mRNA (PMID 37567420)
- [the compound co-treated with Cholesterol, Dietary co-treated with Dietary Sucrose co-treated with Fructose co-treated with Glucose co-treated with Herbicides] results in increased expression of FSIP1 mRNA (PMID 37567420)
- [the compound co-treated with Cholesterol, Dietary co-treated with Dietary Sucrose co-treated with Fructose co-treated with Glucose] results in decreased expression of FUT1 mRNA (PMID 37567420)
- [the compound co-treated with Cholesterol, Dietary co-treated with Dietary Sucrose co-treated with Fructose co-treated with Glucose co-treated with Glyphosate] results in decreased expression of FUT2 mRNA (PMID 37567420)
- [the compound co-treated with Cholesterol, Dietary co-treated with Dietary Sucrose co-treated with Fructose co-treated with Glucose] results in increased expression of FUT2 mRNA (PMID 37567420)
- [the compound co-treated with Ethanol co-treated with High Fructose Corn Syrup] results in increased activity of G6PC3 protein (PMID 37023972)
- m-trifluoromethyl-diphenyl diselenide inhibits the reaction [[the compound co-treated with Ethanol co-treated with High Fructose Corn Syrup] results in increased activity of G6PC3 protein] (PMID 37023972)
- [the compound co-treated with Cholesterol, Dietary co-treated with Dietary Sucrose co-treated with Fructose co-treated with Glucose] results in decreased expression of GABBR2 mRNA (PMID 37567420)
- [the compound co-treated with Cholesterol, Dietary co-treated with Dietary Sucrose co-treated with Fructose co-treated with Glucose] results in increased expression of GABRP mRNA (PMID 37567420)
- [the compound co-treated with Cholesterol, Dietary co-treated with Dietary Sucrose co-treated with Fructose co-treated with Glucose] results in decreased expression of GABRQ mRNA (PMID 37567420)
- [the compound co-treated with Cholesterol, Dietary co-treated with Dietary Sucrose co-treated with Fructose co-treated with Glucose co-treated with 2,4-Dichlorophenoxyacetic Acid] results in decreased expression of GALNT16 mRNA (PMID 37567420)
- [the compound co-treated with Cholesterol, Dietary co-treated with Dietary Sucrose co-treated with Fructose co-treated with Glucose co-treated with 2,4-Dichlorophenoxyacetic Acid] results in increased expression of GALNT2 mRNA (PMID 37567420)
- [the compound co-treated with Cholesterol, Dietary co-treated with Dietary Sucrose co-treated with Fructose co-treated with Glucose co-treated with Glyphosate] results in increased expression of GALNT6 mRNA (PMID 37567420)
- [the compound co-treated with Cholesterol, Dietary co-treated with Dietary Sucrose co-treated with Fructose co-treated with Glucose] results in increased expression of GAPDH mRNA (PMID 37567420)
- [the compound co-treated with Cholesterol, Dietary co-treated with Dietary Sucrose co-treated with Fructose co-treated with Glucose co-treated with Glyphosate] results in increased expression of GBP2 mRNA (PMID 37567420)
- [the compound co-treated with Cholesterol, Dietary co-treated with Dietary Sucrose co-treated with Fructose co-treated with Glucose co-treated with Glyphosate] results in increased expression of GBP3 mRNA (PMID 37567420)
- [the compound co-treated with Cholesterol, Dietary co-treated with Dietary Sucrose co-treated with Fructose co-treated with Glucose co-treated with Glyphosate] results in increased expression of GBP4 mRNA (PMID 37567420)
- [the compound co-treated with Cholesterol, Dietary co-treated with Dietary Sucrose co-treated with Fructose co-treated with Glucose co-treated with Glyphosate] results in increased expression of GBP7 mRNA (PMID 37567420)
- [the compound co-treated with Cholesterol, Dietary co-treated with Dietary Sucrose co-treated with Fructose co-treated with Glucose co-treated with Glyphosate] results in increased expression of GBP8 mRNA (PMID 37567420)
- [the compound co-treated with Cholesterol, Dietary co-treated with Dietary Sucrose co-treated with Fructose co-treated with Glucose] results in increased expression of GC mRNA (PMID 37567420)
- [the compound co-treated with Cholesterol, Dietary co-treated with Dietary Sucrose co-treated with Fructose co-treated with Glucose co-treated with Herbicides] results in increased expression of GCK mRNA (PMID 37567420)
- [the compound co-treated with Cholesterol, Dietary co-treated with Dietary Sucrose co-treated with Fructose co-treated with Glucose co-treated with 2,4-Dichlorophenoxyacetic Acid] results in increased expression of GCSAM mRNA (PMID 37567420)
- [the compound co-treated with Cholesterol, Dietary co-treated with Dietary Sucrose co-treated with Fructose co-treated with Glucose co-treated with Glyphosate] results in increased expression of GDAP1L1 mRNA (PMID 37567420)
- [the compound co-treated with Cholesterol, Dietary co-treated with Dietary Sucrose co-treated with Fructose co-treated with Glucose] results in decreased expression of GDF7 mRNA (PMID 37567420)
- [the compound co-treated with Cholesterol, Dietary co-treated with Dietary Sucrose co-treated with Fructose co-treated with Glucose] results in decreased expression of GHRHR mRNA (PMID 37567420)
- [the compound co-treated with Ethanol co-treated with High Fructose Corn Syrup] results in increased expression of GHSR protein (PMID 37023972)
- m-trifluoromethyl-diphenyl diselenide inhibits the reaction [[the compound co-treated with Ethanol co-treated with High Fructose Corn Syrup] results in increased expression of GHSR protein] (PMID 37023972)
- [the compound co-treated with Cholesterol, Dietary co-treated with Dietary Sucrose co-treated with Fructose co-treated with Glucose co-treated with Glyphosate] results in increased expression of GIMAP3 mRNA (PMID 37567420)
- [the compound co-treated with Cholesterol, Dietary co-treated with Dietary Sucrose co-treated with Fructose co-treated with Glucose co-treated with 2,4-Dichlorophenoxyacetic Acid] results in decreased expression of GLI2 mRNA (PMID 37567420)
- [the compound co-treated with Cholesterol, Dietary co-treated with Dietary Sucrose co-treated with Fructose co-treated with Glucose co-treated with Glyphosate] results in increased expression of GLIPR1 mRNA (PMID 37567420)
- [the compound co-treated with Cholesterol, Dietary co-treated with Dietary Sucrose co-treated with Fructose co-treated with Glucose co-treated with Glyphosate] results in decreased expression of GLT8D2 mRNA (PMID 37567420)
- [the compound co-treated with Cholesterol, Dietary co-treated with Dietary Sucrose co-treated with Fructose co-treated with Glucose co-treated with 2,4-Dichlorophenoxyacetic Acid] results in increased expression of GNA15 mRNA (PMID 37567420)
- [the compound co-treated with Cholesterol, Dietary co-treated with Dietary Sucrose co-treated with Fructose co-treated with Glucose] results in decreased expression of GNAT2 mRNA (PMID 37567420)
- [the compound co-treated with Cholesterol, Dietary co-treated with Dietary Sucrose co-treated with Fructose co-treated with Glucose co-treated with 2,4-Dichlorophenoxyacetic Acid] results in decreased expression of GOLT1A mRNA (PMID 37567420)
- [the compound co-treated with Cholesterol, Dietary co-treated with Dietary Sucrose co-treated with Fructose co-treated with Glucose co-treated with 2,4-Dichlorophenoxyacetic Acid] results in decreased expression of GP5 mRNA (PMID 37567420)
- [the compound co-treated with Cholesterol, Dietary co-treated with Dietary Sucrose co-treated with Fructose co-treated with Glucose co-treated with 2,4-Dichlorophenoxyacetic Acid] results in increased expression of GP6 mRNA (PMID 37567420)
- [the compound co-treated with Cholesterol, Dietary co-treated with Dietary Sucrose co-treated with Fructose co-treated with Glucose] results in decreased expression of GP9 mRNA (PMID 37567420)
- [the compound co-treated with Cholesterol co-treated with Sucrose co-treated with Atrazine] results in increased expression of GPAM mRNA (PMID 24440342)
- [the compound co-treated with Cholesterol co-treated with Sucrose co-treated with Ethinyl Estradiol] results in increased expression of GPAM mRNA (PMID 24440342)
- [the compound co-treated with Cholesterol, Dietary co-treated with Dietary Sucrose co-treated with Fructose co-treated with Glucose co-treated with Herbicides] results in decreased expression of GPC5 mRNA (PMID 37567420)
- [the compound co-treated with Cholesterol, Dietary co-treated with Dietary Sucrose co-treated with Fructose co-treated with Glucose co-treated with Herbicides] results in decreased expression of GPHA2 mRNA (PMID 37567420)
- [the compound co-treated with Cholesterol, Dietary co-treated with Dietary Sucrose co-treated with Fructose co-treated with Glucose] results in increased expression of GPNMB mRNA (PMID 37567420)
- [the compound co-treated with Cholesterol, Dietary co-treated with Dietary Sucrose co-treated with Fructose co-treated with Glucose co-treated with 2,4-Dichlorophenoxyacetic Acid] results in decreased expression of GPR151 mRNA (PMID 37567420)
- [the compound co-treated with Cholesterol, Dietary co-treated with Dietary Sucrose co-treated with Fructose co-treated with Glucose co-treated with 2,4-Dichlorophenoxyacetic Acid] results in increased expression of GPR171 mRNA (PMID 37567420)
- [the compound co-treated with Cholesterol, Dietary co-treated with Dietary Sucrose co-treated with Fructose co-treated with Glucose] results in decreased expression of GPR85 mRNA (PMID 37567420)
- [the compound co-treated with Cholesterol, Dietary co-treated with Dietary Sucrose co-treated with Fructose co-treated with Glucose] results in decreased expression of GPR87 mRNA (PMID 37567420)
- [the compound co-treated with Cholesterol, Dietary co-treated with Dietary Sucrose co-treated with Fructose co-treated with Glucose co-treated with Glyphosate] results in decreased expression of GPRIN1 mRNA (PMID 37567420)
- [the compound co-treated with Cholesterol, Dietary co-treated with Dietary Sucrose co-treated with Fructose co-treated with Glucose co-treated with Glyphosate] results in increased expression of GRAP2 mRNA (PMID 37567420)
- [the compound co-treated with Cholesterol, Dietary co-treated with Dietary Sucrose co-treated with Fructose co-treated with Glucose] results in increased expression of GREM1 mRNA (PMID 37567420)
- [the compound co-treated with Cholesterol, Dietary co-treated with Dietary Sucrose co-treated with Fructose co-treated with Glucose co-treated with Glyphosate] results in decreased expression of GREM2 mRNA (PMID 37567420)
- [Ethanol co-treated with High Fructose Corn Syrup co-treated with the compound] results in increased expression of GRIN2A protein (PMID 37054933)
- m-trifluoromethyl-diphenyl diselenide inhibits the reaction [[Ethanol co-treated with High Fructose Corn Syrup co-treated with the compound] results in increased expression of GRIN2A protein] (PMID 37054933)
- [Ethanol co-treated with High Fructose Corn Syrup co-treated with the compound] results in increased expression of GRIN2B protein (PMID 37054933)
- m-trifluoromethyl-diphenyl diselenide inhibits the reaction [[Ethanol co-treated with High Fructose Corn Syrup co-treated with the compound] results in increased expression of GRIN2B protein] (PMID 37054933)
- [the compound co-treated with Cholesterol, Dietary co-treated with Dietary Sucrose co-treated with Fructose co-treated with Glucose co-treated with 2,4-Dichlorophenoxyacetic Acid] results in decreased expression of GSSOS1 mRNA (PMID 37567420)
- [the compound co-treated with Cholesterol, Dietary co-treated with Dietary Sucrose co-treated with Fructose co-treated with Glucose] results in decreased expression of GSSOS2 mRNA (PMID 37567420)
- [the compound co-treated with Cholesterol, Dietary co-treated with Dietary Sucrose co-treated with Fructose co-treated with Glucose co-treated with 2,4-Dichlorophenoxyacetic Acid] results in decreased expression of GUCY2E mRNA (PMID 37567420)
- [the compound co-treated with Cholesterol, Dietary co-treated with Dietary Sucrose co-treated with Fructose co-treated with Glucose co-treated with Glyphosate] results in increased expression of GVIN1 mRNA (PMID 37567420)
- [the compound co-treated with Cholesterol, Dietary co-treated with Dietary Sucrose co-treated with Fructose co-treated with Glucose co-treated with Glyphosate] results in increased expression of GZMB mRNA (PMID 37567420)
- [the compound co-treated with Cholesterol, Dietary co-treated with Dietary Sucrose co-treated with Fructose co-treated with Glucose co-treated with Glyphosate] results in increased expression of H2-AB1 mRNA (PMID 37567420)
- [the compound co-treated with Cholesterol, Dietary co-treated with Dietary Sucrose co-treated with Fructose co-treated with Glucose co-treated with Glyphosate] results in increased expression of H2-DMA mRNA (PMID 37567420)
- [the compound co-treated with Cholesterol, Dietary co-treated with Dietary Sucrose co-treated with Fructose co-treated with Glucose co-treated with Glyphosate] results in increased expression of H2-DMB1 mRNA (PMID 37567420)
- [the compound co-treated with Cholesterol, Dietary co-treated with Dietary Sucrose co-treated with Fructose co-treated with Glucose co-treated with Glyphosate] results in increased expression of H2-K1 mRNA (PMID 37567420)
- [the compound co-treated with Cholesterol, Dietary co-treated with Dietary Sucrose co-treated with Fructose co-treated with Glucose co-treated with Glyphosate] results in increased expression of H2-M2 mRNA (PMID 37567420)
- [the compound co-treated with Cholesterol, Dietary co-treated with Dietary Sucrose co-treated with Fructose co-treated with Glucose co-treated with Glyphosate] results in increased expression of H2-M3 mRNA (PMID 37567420)
- [the compound co-treated with Cholesterol, Dietary co-treated with Dietary Sucrose co-treated with Fructose co-treated with Glucose co-treated with Glyphosate] results in increased expression of H2-Q5 mRNA (PMID 37567420)
- [the compound co-treated with Cholesterol, Dietary co-treated with Dietary Sucrose co-treated with Fructose co-treated with Glucose co-treated with Glyphosate] results in increased expression of H2-Q7 mRNA (PMID 37567420)
- [the compound co-treated with Cholesterol, Dietary co-treated with Dietary Sucrose co-treated with Fructose co-treated with Glucose co-treated with Glyphosate] results in increased expression of H2-T10 mRNA (PMID 37567420)
- [the compound co-treated with Cholesterol, Dietary co-treated with Dietary Sucrose co-treated with Fructose co-treated with Glucose] results in decreased expression of HALR1 mRNA (PMID 37567420)
- [the compound co-treated with Cholesterol, Dietary co-treated with Dietary Sucrose co-treated with Fructose co-treated with Glucose co-treated with 2,4-Dichlorophenoxyacetic Acid] results in increased expression of HAMP mRNA (PMID 37567420)
- [the compound co-treated with Cholesterol, Dietary co-treated with Dietary Sucrose co-treated with Fructose co-treated with Glucose co-treated with 2,4-Dichlorophenoxyacetic Acid] results in increased expression of HAPLN1 mRNA (PMID 37567420)
- [the compound co-treated with Cholesterol, Dietary co-treated with Dietary Sucrose co-treated with Fructose co-treated with Glucose] results in increased expression of HAVCR1 mRNA (PMID 37567420)
- [the compound co-treated with Cholesterol, Dietary co-treated with Dietary Sucrose co-treated with Fructose co-treated with Glucose co-treated with Herbicides] results in decreased expression of HC mRNA (PMID 37567420)
- [the compound co-treated with Cholesterol, Dietary co-treated with Dietary Sucrose co-treated with Fructose co-treated with Glucose] results in increased expression of HC mRNA (PMID 37567420)
- [the compound co-treated with Cholesterol, Dietary co-treated with Dietary Sucrose co-treated with Fructose co-treated with Glucose] results in increased expression of HCAR2 mRNA (PMID 37567420)
- [the compound co-treated with Cholesterol, Dietary co-treated with Dietary Sucrose co-treated with Fructose co-treated with Glucose co-treated with 2,4-Dichlorophenoxyacetic Acid] results in decreased expression of HCRT mRNA (PMID 37567420)
- [the compound co-treated with Cholesterol, Dietary co-treated with Dietary Sucrose co-treated with Fructose co-treated with Glucose] results in decreased expression of HDC mRNA (PMID 37567420)
- [the compound co-treated with Cholesterol, Dietary co-treated with Dietary Sucrose co-treated with Fructose co-treated with Glucose] results in increased expression of HECTD2OS mRNA (PMID 37567420)
- [the compound co-treated with Cholesterol, Dietary co-treated with Dietary Sucrose co-treated with Fructose co-treated with Glucose co-treated with 2,4-Dichlorophenoxyacetic Acid] results in increased expression of HHIPL1 mRNA (PMID 37567420)
- [the compound co-treated with Cholesterol, Dietary co-treated with Dietary Sucrose co-treated with Fructose co-treated with Glucose co-treated with Herbicides] results in decreased expression of HIPK4 mRNA (PMID 37567420)
- [the compound co-treated with Cholesterol, Dietary co-treated with Dietary Sucrose co-treated with Fructose co-treated with Glucose co-treated with Glyphosate] results in increased expression of HK3 mRNA (PMID 37567420)
- [the compound co-treated with Cholesterol, Dietary co-treated with Dietary Sucrose co-treated with Fructose co-treated with Glucose co-treated with Glyphosate] results in increased expression of HMMR mRNA (PMID 37567420)
- [the compound co-treated with Cholesterol, Dietary co-treated with Dietary Sucrose co-treated with Fructose co-treated with Glucose co-treated with 2,4-Dichlorophenoxyacetic Acid] results in increased expression of HMOX1 mRNA (PMID 37567420)
- [the compound co-treated with Cholesterol, Dietary co-treated with Dietary Sucrose co-treated with Fructose co-treated with Glucose co-treated with Herbicides] results in decreased expression of HOXA2 mRNA (PMID 37567420)
- [the compound co-treated with Cholesterol, Dietary co-treated with Dietary Sucrose co-treated with Fructose co-treated with Glucose] results in increased expression of HP mRNA (PMID 37567420)
- [the compound co-treated with Cholesterol, Dietary co-treated with Dietary Sucrose co-treated with Fructose co-treated with Glucose] results in decreased expression of HRG mRNA (PMID 37567420)
- [the compound co-treated with Cholesterol, Dietary co-treated with Dietary Sucrose co-treated with Fructose co-treated with Glucose] results in decreased expression of HS6ST2 mRNA (PMID 37567420)
- [the compound co-treated with Cholesterol, Dietary co-treated with Dietary Sucrose co-treated with Fructose co-treated with Glucose co-treated with 2,4-Dichlorophenoxyacetic Acid] results in decreased expression of HSF2BP mRNA (PMID 37567420)
- [the compound co-treated with Cholesterol, Dietary co-treated with Dietary Sucrose co-treated with Fructose co-treated with Glucose] results in decreased expression of HSPA1L mRNA (PMID 37567420)
- [the compound co-treated with Cholesterol, Dietary co-treated with Dietary Sucrose co-treated with Fructose co-treated with Glucose] results in increased expression of HTRA3 mRNA (PMID 37567420)
- [the compound co-treated with Cholesterol, Dietary co-treated with Dietary Sucrose co-treated with Fructose co-treated with Glucose] results in decreased expression of HYAL4 mRNA (PMID 37567420)
- [the compound co-treated with Cholesterol, Dietary co-treated with Dietary Sucrose co-treated with Fructose co-treated with Glucose] results in increased expression of HYDIN mRNA (PMID 37567420)
- [the compound co-treated with Cholesterol, Dietary co-treated with Dietary Sucrose co-treated with Fructose co-treated with Glucose] results in decreased expression of IDI1 mRNA (PMID 37567420)
- [the compound co-treated with Cholesterol, Dietary co-treated with Dietary Sucrose co-treated with Fructose co-treated with Glucose co-treated with Glyphosate] results in increased expression of IFI204 mRNA (PMID 37567420)
- [the compound co-treated with Cholesterol, Dietary co-treated with Dietary Sucrose co-treated with Fructose co-treated with Glucose] results in increased expression of IFI205 mRNA (PMID 37567420)
- [the compound co-treated with Cholesterol, Dietary co-treated with Dietary Sucrose co-treated with Fructose co-treated with Glucose co-treated with Glyphosate] results in increased expression of IFI206 mRNA (PMID 37567420)
- [the compound co-treated with Cholesterol, Dietary co-treated with Dietary Sucrose co-treated with Fructose co-treated with Glucose co-treated with Glyphosate] results in increased expression of IFI27L2A mRNA (PMID 37567420)
- [the compound co-treated with Cholesterol, Dietary co-treated with Dietary Sucrose co-treated with Fructose co-treated with Glucose co-treated with Glyphosate] results in increased expression of IFI47 mRNA (PMID 37567420)
- [the compound co-treated with Cholesterol, Dietary co-treated with Dietary Sucrose co-treated with Fructose co-treated with Glucose co-treated with Glyphosate] results in increased expression of IFIT1 mRNA (PMID 37567420)
- [the compound co-treated with Cholesterol, Dietary co-treated with Dietary Sucrose co-treated with Fructose co-treated with Glucose co-treated with Glyphosate] results in increased expression of IFIT2 mRNA (PMID 37567420)
- [the compound co-treated with Cholesterol, Dietary co-treated with Dietary Sucrose co-treated with Fructose co-treated with Glucose co-treated with Glyphosate] results in increased expression of IFIT3 mRNA (PMID 37567420)
- [the compound co-treated with Cholesterol, Dietary co-treated with Dietary Sucrose co-treated with Fructose co-treated with Glucose co-treated with Glyphosate] results in increased expression of IFIT3B mRNA (PMID 37567420)
- [the compound co-treated with Cholesterol, Dietary co-treated with Dietary Sucrose co-treated with Fructose co-treated with Glucose co-treated with Glyphosate] results in increased expression of IFITM7 mRNA (PMID 37567420)
- [the compound co-treated with Cholesterol, Dietary co-treated with Dietary Sucrose co-treated with Fructose co-treated with Glucose] results in decreased expression of IFITM7 mRNA (PMID 37567420)
- [the compound co-treated with Cholesterol, Dietary co-treated with Dietary Sucrose co-treated with Fructose co-treated with Glucose] results in decreased expression of IGF2BP1 mRNA (PMID 37567420)
- [the compound co-treated with Cholesterol, Dietary co-treated with Dietary Sucrose co-treated with Fructose co-treated with Glucose co-treated with 2,4-Dichlorophenoxyacetic Acid] results in increased expression of IGFN1 mRNA (PMID 37567420)
- [the compound co-treated with Cholesterol, Dietary co-treated with Dietary Sucrose co-treated with Fructose co-treated with Glucose co-treated with Glyphosate] results in decreased expression of IGHM mRNA (PMID 37567420)
- [the compound co-treated with Cholesterol, Dietary co-treated with Dietary Sucrose co-treated with Fructose co-treated with Glucose co-treated with 2,4-Dichlorophenoxyacetic Acid] results in increased expression of IGHV10-1 mRNA (PMID 37567420)
- [the compound co-treated with Cholesterol, Dietary co-treated with Dietary Sucrose co-treated with Fructose co-treated with Glucose co-treated with Herbicides] results in increased expression of IGHV1-20 mRNA (PMID 37567420)
- [the compound co-treated with Cholesterol, Dietary co-treated with Dietary Sucrose co-treated with Fructose co-treated with Glucose co-treated with Herbicides] results in increased expression of IGHV1-36 mRNA (PMID 37567420)
- [the compound co-treated with Cholesterol, Dietary co-treated with Dietary Sucrose co-treated with Fructose co-treated with Glucose] results in decreased expression of IGHV1-54 mRNA (PMID 37567420)
- [the compound co-treated with Cholesterol, Dietary co-treated with Dietary Sucrose co-treated with Fructose co-treated with Glucose co-treated with 2,4-Dichlorophenoxyacetic Acid] results in increased expression of IGHV1-58 mRNA (PMID 37567420)
- [the compound co-treated with Cholesterol, Dietary co-treated with Dietary Sucrose co-treated with Fructose co-treated with Glucose co-treated with Herbicides] results in increased expression of IGHV1-64 mRNA (PMID 37567420)
- [the compound co-treated with Cholesterol, Dietary co-treated with Dietary Sucrose co-treated with Fructose co-treated with Glucose co-treated with Glyphosate] results in increased expression of IGHV1-74 mRNA (PMID 37567420)
- [the compound co-treated with Cholesterol, Dietary co-treated with Dietary Sucrose co-treated with Fructose co-treated with Glucose] results in decreased expression of IGHV1-76 mRNA (PMID 37567420)
- [the compound co-treated with Cholesterol, Dietary co-treated with Dietary Sucrose co-treated with Fructose co-treated with Glucose co-treated with 2,4-Dichlorophenoxyacetic Acid] results in increased expression of IGHV1-80 mRNA (PMID 37567420)
- [the compound co-treated with Cholesterol, Dietary co-treated with Dietary Sucrose co-treated with Fructose co-treated with Glucose] results in decreased expression of IGHV1-80 mRNA (PMID 37567420)
- [the compound co-treated with Cholesterol, Dietary co-treated with Dietary Sucrose co-treated with Fructose co-treated with Glucose co-treated with Herbicides] results in increased expression of IGHV3-1 mRNA (PMID 37567420)
- [the compound co-treated with Cholesterol, Dietary co-treated with Dietary Sucrose co-treated with Fructose co-treated with Glucose co-treated with 2,4-Dichlorophenoxyacetic Acid] results in increased expression of IGHV5-9-1 mRNA (PMID 37567420)
- [the compound co-treated with Cholesterol, Dietary co-treated with Dietary Sucrose co-treated with Fructose co-treated with Glucose co-treated with 2,4-Dichlorophenoxyacetic Acid] results in increased expression of IGHV7-1 mRNA (PMID 37567420)
- [the compound co-treated with Cholesterol, Dietary co-treated with Dietary Sucrose co-treated with Fructose co-treated with Glucose] results in decreased expression of IGHV7-1 mRNA (PMID 37567420)
- [the compound co-treated with Cholesterol, Dietary co-treated with Dietary Sucrose co-treated with Fructose co-treated with Glucose co-treated with 2,4-Dichlorophenoxyacetic Acid] results in decreased expression of IGKV1-133 mRNA (PMID 37567420)

Compound: lard (MeSH C029310)
